CSC1 (SGD:S000004231)
Organism: Saccharomyces cerevisiae S288C
Type: Gene Ontology causal activity model

Other statements:
- CSC1 (located in endoplasmic reticulum) [high throughput direct assay: PMID 26928762]
- CSC1 (located in fungal-type vacuole membrane) [high throughput direct assay: PMID 19001347]